Automatic matches of the figure's words to Homo sapiens gene names (unchecked): TAL1, XDH, XK

Caption: Overview of metabolic pathways for glucose and xylose metabolism. The Embden-Meyerhof-Parnas pathway and the xylose utilization pathway are illustrated by thick lines. The PP pathway is indicated by thin lines. Abbreviations: TCA, tricarboxylic acid cycle; Tkl1, transketolase; Tal1, transaldolase; Glu-6P, glucose-6-phosphate; Fru-6P, fructose-6-phosphate; Gly-3P, glyceraldehyde-3-phosphate; Ery-4P, erythrose-4-phosphate; Sed-7P; sedoheptulose-7-phosphate. Genes are depicted in parentheses.
Paper: Metabolic Engineering of Saccharomyces cerevisiae. Simon Ostergaard, et al. Microbiol Mol Biol Rev. 2000 Mar;64(1):34-50. PMC98985, F3
Pathway figure: Overview of metabolic pathways for glucose and xylose metabolism
